Organism: Corynebacterium ammoniagenes (Brevibacterium ammoniagenes)

Sub-pathway: FAD from FMN
Step 1 of 1: Bifunctional riboflavin kinase/FMN adenylyltransferase, gene ribF, UniProt Q59263, EC 2.7.1.26, 2.7.7.2
  riboflavin + ATP = FMN + ADP + H(+) [RHEA:14357] PMID:3023344
  FMN + ATP + H(+) = FAD + diphosphate [RHEA:17237] PMID:3023344
  Cofactors: a divalent metal cation
  Regulation: Higher divalent cation concentrations lead to decrease in the turnover of riboflavin and the 5'-phosphotransferase activity, while the adenylyltransferase activity increases.
  Function: Catalyzes the phosphorylation of riboflavin to FMN followed by the adenylation of FMN to FAD.
  Evidence for the pathway: curator inference

Pathway: FAD biosynthesis (cofactor biosynthesis) in Corynebacterium ammoniagenes (Brevibacterium ammoniagenes).
